A drug

Properties:
  Formula: C2646H4044N704O836S18
  Exact mass: 59633.0544
  Mol weight: 59669.84
  Type: Peptide Modified peptide
  Sequence: HGEGTFTSDV SSYLEEQAAK EFIAWLVKGG GGGGGSGGGG SGGGGSAESK YGPPCPPCPA PEAAGGPSVF LFPPKPKDTL MISRTPEVTC VVVDVSQEDP EVQFNWYVDG VEVHNAKTKP REEQFNSTYR VVSVLTVLHQ DWLNGKEYKC KVSNKGLPSS IEKTISKAKG QPREPQVYTL PPSQEEMTKN QVSLTCLVKG FYPSDIAVEW ESNGQPENNY KTTPPVLDSD GSFFLYSRLT VDKSRWQEGN VFSCSVMHEA LHNHYTQKSL SLSLG (Disulfide bridge: 90-150, 196-254, 55-55', 58-58')

Efficacy:
  Antidiabetic, Glucagon-like peptide 1 (GLP-1) receptor agonist

Diseases:
  Type 2 diabetes mellitus

Targets:
  GLP1R

Pathways of the targets:
  Neuroactive ligand-receptor interaction (hsa04080)
  Insulin secretion (hsa04911)

Class:
  Antidiabetic agent
  DG02044  Hypoglycemic agent
  DG01493  GLP-1 receptor agonist

This drug is Dulaglutide (USAN/INN).
KEGG drug D09889
Also called: Dulaglutide (genetical recombination) (JAN); Trulicity (TN)

Classification:
  Anatomical Therapeutic Chemical (ATC) classification > A ALIMENTARY TRACT AND METABOLISM > A10 DRUGS USED IN DIABETES > A10B BLOOD GLUCOSE LOWERING DRUGS, EXCL. INSULINS > A10BJ Glucagon-like peptide-1 (GLP-1) analogues > A10BJ05 Dulaglutide
  USP drug classification > Blood Glucose Regulators > Antidiabetic Agents > GLP-1 Receptor Agonist > Dulaglutide
  Therapeutic category of drugs in Japan > 2  Agents affecting individual organs > 24  Hormones > 249  Miscellaneous > 2499  Others
  Drug groups > Antidiabetic agent > DG02044  Hypoglycemic agent > DG01493  GLP-1 receptor agonist
  Drug classes > Antidiabetic agent > DG01493  GLP-1 receptor agonist
  Drug classes > Antidiabetic agent > DG02044  Hypoglycemic agent
  Target-based classification of drugs > G Protein-coupled receptors > Secretin receptor family > Glucagon > GLP1R
  New drug approvals in the USA [br08319.html] > New molecular entities and new therapeutic biological products
  New drug approvals in Europe [br08329.html] > European public assessment reports (EPAR) authorised medicine
  New drug approvals in Japan [br08318.html] > Drugs with new active ingredients
  New drug approvals in the USA, Europe and Japan [br08328.html] > Approval dates by FDA, EMA and PMDA

Comment:
  Fc fusion protein of GLP-1 analog
  Treatment of type II diabetes
  Therapeutic category: 2499
  ATC code: A10BJ05
  Product: D09889<JP/US>

Cross-references:
  CAS: 923950-08-7
  PubChem: 124490606
